# myosin regulatory light chain 12
KEGG ortholog K12757
Symbol: MYL12

## Pathways
* Axon guidance (map04360)
* Focal adhesion (map04510)
* IgSF CAM signaling (map04517)
* Adherens junction (map04520)
* Tight junction (map04530)
* Platelet activation (map04611)
* Leukocyte transendothelial migration (map04670)
* Regulation of actin cytoskeleton (map04810)
* Motor proteins (map04814)
* Shigellosis (map05131)
* Salmonella infection (map05132)

## Functional classification
* KEGG Orthology (KO) > Brite Hierarchies > Protein families: signaling and cellular processes > Cytoskeleton proteins
* KEGG Orthology (KO) > Brite Hierarchies > Protein families: signaling and cellular processes > Exosome
* Cytoskeleton proteins > Eukaryotic cytoskeleton proteins > Actin filaments / Microfilaments > Actin-binding proteins > Myosins
* Exosome > Exosomal proteins > Exosomal proteins of bladder cancer cells

## Genes in model organisms
* Homo sapiens (human): MYL12B, MYL12A
* Mus musculus (house mouse): Myl12a, Myl12b
* Drosophila melanogaster (fruit fly): sqh
* Caenorhabditis elegans (nematode): mlc-1, mlc-2, mlc-4
* Rattus norvegicus (rat): Myl12a, Myl12b
* Danio rerio (zebrafish): myl12.1, myl12.2

## References
* Park I et al. Myosin regulatory light chains are required to maintain the stability of myosin II and cellular integrity. Biochem J 434:171-80 (2011) doi:10.1042/BJ20101473
* Suizu F et al. Activation of actin-activated MgATPase activity of myosin II by phosphorylation with MAPK-activated protein kinase-1b (RSK-2). J Biochem 128:435-40 (2000) doi:10.1093/oxfordjournals.jbchem.a022771
* Iwasaki T et al. Diphosphorylated MRLC is required for organization of stress fibers in interphase cells and the contractile ring in dividing cells. Cell Struct Funct 26:677-83 (2001) doi:10.1247/csf.26.677
